HAGHL
Organism: Homo sapiens
Identifier: Q6PII5
Protein name: Hydroxyacylglutathione hydrolase-like protein

Regulation collected from pathway and interaction resources:
Transcription factors without a cited paper, each regulates transcription of HAGHL: E2F4 [PAZAR, RegNetwork, TRED, DoRothEA confidence A]

Intercellular roles and location: intracellular